Automatic matches of the figure's words to Homo sapiens gene names (unchecked): CUL3, KLHL3, WNK4, OSR1
Automatic matches of the figure's words to Mus musculus gene names (unchecked): Cul3, Csn, Klhl3, Wnk4, Osr1

Caption: Simplified schematic of the effects of nephron-specific Jab1 deletion on the CUL3-KLHL3-WNK pathway. Cullin-RING ubiquitin ligases cycle between an “inactive” unneddylated and an “active” neddylated state. Left, when in homeostasis, NEDD8 (N) is removed from CUL3 by CSN and the substrate, WNK4, is ubiquitylated and degraded via interaction with CUL3 through the adaptor KLHL3, preventing NCC phosphorylation. Right, in KS-Jab1−/− mice, disturbed interaction of CUL3 with the CSN causes more neddylation of CUL3 and abnormal ubiquitylation and degradation of KLHL3, leading to an increase in WNK4 abundance. Phosphorylation of NCC is increased through downstream kinases SPAK/OSR1; however, deletion of Jab1 causes a decrease in NCC abundance that is independent from the WNK-SPAK pathway.
Paper: Renal COP9 Signalosome Deficiency Alters CUL3-KLHL3-WNK Signaling Pathway. Ryan J. Cornelius, et al. J Am Soc Nephrol. 2018 Nov;29(11):2627-2640. PMC6218864, F8
Pathway figure: Simplified schematic of the effects of nephron-specific Jab1 deletion on the CUL3-KLHL3-WNK pathway
